Caption: AsA metabolic pathways in tomato. The main biosynthetic pathway occurring via l-galactose is shown in brown, the d-galacturonate pathway in green, the d-glucuronate pathway in blue, and the AsA recycling pathway in black. Purple symbolizes a reaction taking place in the apoplast. Efficient manipulations of structural genes in either leaves (green) or fruits (red) via transgenic efforts are presented on the left of the reactions with blue arrows, followed by their impact on the AsA pool (increase, decrease, or stable). The fold change >1.5 (overexpression) or <0.5 (silencing) of the AsA contents in transgenic plants compared to wild-type plants was regarded as efficient manipulation. The full list of transgenic approaches is given in Table 1. Regulatory factors affecting positively or negatively the transcription of structural genes are also presented with arrows on the right of the reaction. PGI: Phosphoglucose Isomerase; PMI: Mannose-6-phosphate isomerase; PMM: Phosphomannomutase; GMP: GDP-d-mannose pyrophosphorylase; GME: GDP-d-mannose 3′5′ epimerase; GGP: GDP-l-galactose-phosphorylase; GPP: l-galactose-1-P phosphatase; GalDH: L-galactose dehydrogenase; GLDH: L-galactono-1,4-lactone dehydrogenase; GalUR: D-galacturonate reductase; MIOX: myo-inositol oxygenase; GuLO: L-gulono-1,4-lactone dehydrogenase; AO: ascorbate oxidase; APX: ascorbate peroxidase; MDHAR: monodehydro-ascorbate reductase; DHAR: dehydro-ascorbate reductase; MDHA: monodehydroascorbate; DHA: dehydroascorbate; GSH: glutathione; GSSG: oxidized glutathione.
Paper: Regulation of Vitamin C Accumulation for Improved Tomato Fruit Quality and Alleviation of Abiotic Stress. Ifigeneia Mellidou, et al. Genes (Basel). 2021 May;12(5):694. PMC8148108, F1
Pathway figure: Vitamin C Accumulation for Improved Tomato Fruit Quality and Alleviation of Abiotic Stress
